Regulator: YAP1
Species: Saccharomyces cerevisiae S288C
Database: Saccharomyces Genome Database
Regulator gene: YML007W, DNA-binding transcription factor YAP1

Activated targets (6):
- FLR1 (YBR008C), Flr1p: cellular response to oxidative stress
- CTT1 (YGR088W), catalase T: Northern assay, cellular response to hydrogen peroxide; Northern assay
- CYC1 (YJR048W), cytochrome c isoform 1: chromatin immunoprecipitation-qPCR, cellular response to oxidative stress; cellular response to oxidative stress
- OSI1 (YKL071W), Osi1p: cellular response to aldehyde
- GTT2 (YLL060C), glutathione transferase GTT2: chromatin immunoprecipitation-qPCR, cellular response to oxidative stress; cellular response to oxidative stress
- MMT1 (YMR177W), Mmt1p: cellular response to hydrogen peroxide
